Regulon: CueR regulon
Species: Aeromonas salmonicida subsp. salmonicida A449
Database: RegPrecise 3
Biological process: Copper resistance
Effector: Copper ion, (Cu+)
Regulator family: MerR
Regulator locus tag: ASA_0104
Regulog: CueR - Psychromonadaceae/Aeromonadales
Regulator type: Transcription factor
Regulation mode: activator (repressor)
Size: 2 genes in 1 operons
Method: comparative genomics reconstruction; positions are relative to the first gene's start codon

Regulated operons:
- copA-cueR. Sites: AGCTTACCCTTACAGTAAAGG at -75 (score 4); CCCTTACAGTAAAGGTTAGGG at -69 (score 3.8). Genes: copA (ASA_0103): Copper-translocating P-type ATPase (EC 3.6.3.4); cueR (ASA_0104): Copper-responsive transcriptional regulator, MerR family.
